Ubiquinone biosynthesis in Francisella tularensis subsp. holarctica (strain FTNF002-00 / FTA)

Class: Cofactor biosynthesis

Member: 3-demethoxyubiquinol 3-hydroxylase, gene coq7 (FTA_1042), UniProt A7NC15, EC 1.14.99.60
  a 5-methoxy-2-methyl-3-(all-trans-polyprenyl)benzene-1,4-diol + AH2 + O2 = a 3-demethylubiquinol + A + H2O [RHEA:50908]
  Cofactors: Fe cation
  Location: Cell membrane; Peripheral membrane protein
  Evidence for the pathway: by sequence model
Member: 4-hydroxybenzoate octaprenyltransferase, gene ubiA (FTA_0376), UniProt A7NA50, EC 2.5.1.39
  all-trans-octaprenyl diphosphate + 4-hydroxybenzoate = 4-hydroxy-3-(all-trans-octaprenyl)benzoate + diphosphate [RHEA:27782]
  Cofactors: Mg(2+)
  Location: Cell inner membrane; Multi-pass membrane protein
  Evidence for the pathway: by sequence model
Member: Ubiquinone/menaquinone biosynthesis C-methyltransferase UbiE, gene ubiE (FTA_0427), UniProt A7NAA1, EC 2.1.1.163, 2.1.1.201
  a 2-demethylmenaquinol + S-adenosyl-L-methionine = a menaquinol + S-adenosyl-L-homocysteine + H(+) [RHEA:42640]
  a 2-methoxy-6-(all-trans-polyprenyl)benzene-1,4-diol + S-adenosyl-L-methionine = a 5-methoxy-2-methyl-3-(all-trans-polyprenyl)benzene-1,4-diol + S-adenosyl-L-homocysteine + H(+) [RHEA:28286]
  Evidence for the pathway: by sequence model
